Relations between molecules in a Homo sapiens pathway from PathBank.
Pathway Commons derived these pairs by rule from the database's reactions. Any PMIDs belong to those reactions, and may not test the pair.

Each of F13A1, F13B changes the state of FGA, FGB, FGG.
vitamin K epoxide is consumed under control of GGCX; VKORC1 [PMID 23928358, 29581108].
vitamin K epoxide is used to produce phylloquinone.
Each of GGCX, VKORC1 controls production of phylloquinone.
Found in complexes with one another: FGA, FGB, FGG [PMID 19296670].
Found in complexes with one another: F13A1, F13B [PMID 12524220, 14681455, 27363989].
Found in complexes with one another: F3, F7 [PMID 7662667, 12787023].
Found in complexes with one another: F8, F9.

Genes (11): F13A1, F13B, F3, F7, F8, F9, FGA, FGB, FGG, GGCX, VKORC1
Small molecules (2): phylloquinone; vitamin K epoxide

Pathway: Enoxaparin Action Pathway